Relations of Homo sapiens POLA2 in Comparative Toxicogenomics Database, through Pathway Commons
Pathway Commons computed the links between genes from records about chemicals. Many just mean that two genes share a chemical or a treatment in the cited papers.

POLA2 has its expression controlled by PPARA [PMID 19710929].
POLA2 has its state changed by OGA.
POLA2 is affected by (-)-demecolcine [PMID 23649840]; (-)-epigallocatechin 3-gallate [PMID 22079256]; Copper [PMID 20971185]; Dasatinib [PMID 20579391]; Delta(9)-tetrahydrocannabinol [PMID 18454173]; Enterolactone [PMID 19167446]; FR900359 [PMID 37730182]; Lactic Acid [PMID 30851411]; Resveratrol [PMID 19167446]; Selenium [PMID 19244175]; acrylamide [PMID 32763439]; aristolochic acid A [PMID 33212167]; atrazine [PMID 22378314]; benzo[a]pyrene [PMID 32234424, 33411230]; bisphenol A [PMID 25181051, 29275510, 30816183, 32528016]; caffeine [PMID 35688186]; calcitriol [PMID 21592394]; cannabidiol [PMID 36519830]; cisplatin [PMID 27392435, 27594783]; cobalt dichloride [PMID 19320972]; copper(II) sulfate [PMID 19549813]; coumarin [PMID 35688186]; coumestrol [PMID 19167446]; cyclosporin A [PMID 20106945, 21632981, 25562108]; dioxygen [PMID 26516004].
POLA2 is affected by doxorubicin [PMID 29803840]; enzyme inhibitor [PMID 23301498]; leflunomide [PMID 28988120]; methyl methanesulfonate [PMID 23649840]; nickel atom [PMID 24768652, 25583101]; ozone [PMID 35430440]; palbociclib [PMID 22869556]; paracetamol [PMID 22230336]; perfluorononanoic acid [PMID 32588087]; phenethyl isothiocyanate [PMID 26678675]; phenobarbital [PMID 19159669]; pirinixic acid [PMID 19710929]; potassium chromate [PMID 22079256]; sodium arsenite [PMID 29361514, 34032870]; sunitinib [PMID 31533062]; testosterone [PMID 21592394]; thapsigargin [PMID 22378314]; troglitazone [PMID 19140230]; urethane [PMID 28818685].